Glutathione biosynthesis in Bradyrhizobium diazoefficiens (strain JCM 10833 / BCRC 13528 / IAM 13628 / NBRC 14792 / USDA 110)

Class: Sulfur metabolism

Sub-pathway: glutathione from L-cysteine and L-glutamate
Step 2 of 2: Glutathione synthetase, gene gshB (bll0668), UniProt Q89WL0, EC 6.3.2.3
  gamma-L-glutamyl-L-cysteine + glycine + ATP = glutathione + ADP + phosphate + H(+) [RHEA:13557]
  Cofactors: Mg(2+), Mn(2+)
  Evidence for the pathway: by sequence model
